An enzyme

The enzyme described above: Transferred to 3.4.13.18
EC 3.4.13.8
Class: Hydrolases > Acting on peptide bonds (peptidases) > Dipeptidases

Comment
Transferred entry: Pro-X dipeptidase. Now EC 3.4.13.18, cytosol nonspecific dipeptidase

History
EC 3.4.13.8 created 1961 as EC 3.4.3.6, transferred 1972 to EC 3.4.13.8
